TMBIM1: pathway-derived functional interactions
Reactome functional interaction network. Organism: Homo sapiens.

TMBIM1 is acted on by [expression control] RAD21.